Positive and negative effects of senescent cells on cancer progression, including effects of cellular senescence on cancer development, cancer cell metabolism, local cancer immunity, and cancer microenvironment remodeling
Advanced drug delivery platforms targeting cellular senescence: A promising strategy for cancer therapy. Xue Zhang, et al. Acta Pharm Sin B. 2026 Jun;16(6). PMC13304709, F3

Positive and negative effects of senescent cells on cancer progression, including effects of cellular senescence on cancer development, cancer cell metabolism, local cancer immunity, and cancer microenvironment remodeling. Cellular senescence exerts inhibitory effects on cancer development through multiple mechanisms, including blocking cancer proliferation via senescence-induced cell cycle arrest; hindering malignant progression via OIS; and inhibiting the reprogramming of somatic cells into induced pluripotent stem cells via senescence-associated DNA methylation changes to halt the proliferation of pre-malignant cells. Conversely, senescence may promote cancer progression by enhancing drug resistance and facilitating the metastatic capacity of senescent cancer cells. By regulating cancer cell metabolism, toxic proteins generated during the SASP production process are cleared via the autophagy pathway, thus promoting cancer cell survival and growth; in contrast, blocking this metabolic clearance pathway may induce cancer cell apoptosis. In the local cancer immune process, cellular senescence modulates immune responses either by directly acting on immune cells or through the SASP. The SASP promotes immunosuppression by recruiting myeloid cells and regulatory T cells, yet it can activate the immune system to clear cancer cells and pre-malignant cells; in specific contexts such as during liver carcinogenesis, persistent senescent cells recruit CCR2+ immature myeloid cells via the SASP, inhibiting the natural killer cell function and promoting cancer progression; additionally, SASP factors secreted by senescent cells, including the immunosuppressive cytokines CXCL2 and GM-CSF, exert pro-cancer effects primarily through activation of the STAT3 signaling pathway. Senescence exhibits bidirectional regulatory effects on the remodeling of the cancer microenvironment. Senescence can suppress CAF activation, and senescent CAFs promote cancer cell survival and adaptability by secreting SASP components such as TGF-β, IL-6, and IL-10. Senescent cells release abundant pro-angiogenic SASP factors, including VEGF, PDGF, and FGF, to regulate angiogenesis, which mediate neovascularization and vascular restructuring within cancer tissues. Neovascularization presents a dual effect. The increased vascular density promotes cancer metastasis and spread, and it simultaneously enhances the delivery efficiency of chemotherapeutic agents to cancer tissues, thereby potentially improving chemotherapy efficacy. Oncogene-induced senescence (OIS), senescence-associated secretory phenotype (SASP), immature myeloid cell (iMC), signal transducer and activator of transcription 3 (Stat3), cancer-associated fibroblast (CAF). Created with BioRender.com
